Regulated entity: SMURF
Type: protein family
Organism: Homo sapiens
Identifier: SIGNOR-PF29
Members: SMURF2, SMURF1

Curated causal relations that act on it:
SMAD7 (SMAD family member 7) up-regulates the activity of SMURF (protein family) by relocalization.
  Evidence (PMID 19352540; Homo sapiens): Smad7 also recruits the HECT type of E3 ubiquitin ligases, Smurf1 and Smurf2. It binds to Smurfs in the nucleus and translocates into the cytoplasm in response to TGF-_ and recruits the ubiquitin ligases to the activated type I receptor ALK5/T_RI, leading to the degradation of the receptor through the proteasomal pathway.